Reaction: NADH + trans-2-coumarate + H(+) = 3-(2-hydroxyphenyl)propanoate + NAD(+)
Mass and charge balanced.
Compounds:
- NADH (MNXM10; chebi:57945), C21H27N7O14P2, charge -2, SMILES NC(=O)C1=CN([C@@H]2O[C@H](COP(=O)([O-])OP(=O)([O-])OC[C@H]3O[C@@H](N4C=NC5=C4N=CN=C5N)[C@H](O)[C@@H]3O)[C@@H](O)[C@H]2O)C=CC1
- trans-2-coumarate (MNXM1364408; chebi:12875), C9H7O3, charge -1, SMILES O=C([O-])/C=C/C1=C(O)C=CC=C1
- H(+) (MNXM1; mnx:PROTON), H, charge 1, SMILES [H+]
- 3-(2-hydroxyphenyl)propanoate (MNXM1133; chebi:46957), C9H9O3, charge -1, SMILES O=C([O-])CCC1=C(O)C=CC=C1
- NAD(+) (MNXM8; chebi:57540), C21H26N7O14P2, charge -1, SMILES NC(=O)C1=CC=C[N+]([C@@H]2O[C@H](COP(=O)([O-])OP(=O)([O-])OC[C@H]3O[C@@H](N4C=NC5=C4N=CN=C5N)[C@H](O)[C@@H]3O)[C@@H](O)[C@H]2O)=C1

The same reaction in each source database:
- KEGG: 3-(2-Hydroxyphenyl)propanoate + NAD+ <=> trans-2-Hydroxycinnamate + NADH + H+
- MetaCyc: melilotate + NAD+ = H+ + NADH + trans-2-coumarate
- Rhea: 3-(2-hydroxyphenyl)propanoate + NAD(+) = trans-2-coumarate + NADH + H(+)
- ModelSEED: NAD + Melilotate = NADH + H+ + trans-2-Hydroxycinnamate

Names: 3-(2-hydroxyphenyl)propanoate:NAD+ oxidoreductase; 3-(2-Hydroxyphenyl)propanoate:NAD+ oxidoreductase; 2-coumarate reductase; R03709; melilotate dehydrogenase
EC numbers: 1.3.1.11 (2-coumarate reductase)
Source identifiers: KEGG R03709, MetaCyc COUMARATE-REDUCTASE-RXN, Rhea 21444, ModelSEED rxn02633
MetaNetX MNXR148310
